GMP biosynthesis in Spiroplasma kunkelii

Class: Purine metabolism

Sub-pathway: GMP from XMP (L-Gln route)
Step 1 of 1: GMP synthase [glutamine-hydrolyzing], gene guaA, UniProt P60502, EC 6.3.5.2
  XMP + L-glutamine + ATP + H2O = GMP + L-glutamate + AMP + diphosphate + 2 H(+) [RHEA:11680]
  Evidence for the pathway: by sequence model
